MNXR121655: reaction in the MetaNetX namespace

Reaction: 4-O-(indol-3-ylacetyl)-beta-D-glucose (MNXM11878) + H2O (WATER) = D-glucose (MNXM1364061) + H(+) (MNXM1) + (indol-3-yl)acetate (MNXM383)
Mass and charge balanced.
EC numbers: 3.1.1

The same reaction in each source database:
- MetaCyc RXN-3164: 4-O-(indol-3-ylacetyl)-beta-D-glucose + H2O => (indol-3-yl)acetate + D-glucopyranose + H+
- ModelSEED rxn42733: H2O + 4-O-indol-3-ylacetyl-beta-D-glucose = D-Glucose + H+ + Indoleacetate
